A KEGG ortholog group

## Functional classification
  KEGG Orthology (KO) > Brite Hierarchies > Protein families: signaling and cellular processes > Cytokine receptors
  Cytokine receptors > Tumor necrosis factor receptors > TNF receptor superfamily

This ortholog is tumor necrosis factor receptor superfamily member 26.
KEGG ortholog K05161
Symbol: TNFRSF26

## Genes in model organisms
  Mus musculus (house mouse): Tnfrsf26
  Rattus norvegicus (rat): Tnfrsf26

## References
  Schneider P et al. Identification of a new murine tumor necrosis factor receptor locus that contains two novel murine receptors for tumor necrosis factor-related apoptosis-inducing ligand (TRAIL). J Biol Chem 278:5444-54 (2003) doi:10.1074/jbc.M210783200
